MNXR173601: L-idonate:NADP+ 2-oxidoreductase

Reaction: L-idonate + NADP(+) = H(+) + 2-dehydro-D-gluconate + NADPH
Mass and charge balanced.
Compounds:
- L-idonate (MNXM1565; chebi:17796), C6H11O7, charge -1, SMILES O=C([O-])[C@H](O)[C@@H](O)[C@H](O)[C@@H](O)CO
- NADP(+) (MNXM5; chebi:58349), C21H25N7O17P3, charge -3, SMILES NC(=O)C1=CC=C[N+]([C@@H]2O[C@H](COP(=O)([O-])OP(=O)([O-])OC[C@H]3O[C@@H](N4C=NC5=C4N=CN=C5N)[C@H](OP(=O)([O-])[O-])[C@@H]3O)[C@@H](O)[C@H]2O)=C1
- H(+) (MNXM1; mnx:PROTON), H, charge 1, SMILES [H+]
- 2-dehydro-D-gluconate (MNXM582; chebi:16808), C6H9O7, charge -1, SMILES O=C([O-])C(=O)[C@@H](O)[C@H](O)[C@H](O)CO
- NADPH (MNXM738702; chebi:57783), C21H26N7O17P3, charge -4, SMILES NC(=O)C1=CN([C@@H]2O[C@H](COP(=O)([O-])OP(=O)([O-])OC[C@H]3O[C@@H](N4C=NC5=C4N=CN=C5N)[C@H](OP(=O)([O-])[O-])[C@@H]3O)[C@@H](O)[C@H]2O)C=CC1
EC numbers: 1.1.1.-; 1.1.1.215 (gluconate 2-dehydrogenase)

The same reaction in each source database:
- ModelSEED rxn15835 (L-idonate:NADP+ 2-oxidoreductase; R08880): NADP + L-Idonate = NADPH + H+ + 2-Dehydro-D-gluconate
